Organism: Homo sapiens

Regulation collected from pathway and interaction resources:
AR (Androgen receptor) regulates transcription of [this gene product] [HTRIdb; PMID 20610535]
FOXP3 (Forkhead box protein P3) regulates transcription of [this gene product] [HTRIdb; PMID 20554955]
hsa-miR-1-3p targets the mRNA of [this gene product] [miRTarBase, miRecords; PMID 20144220]

Intercellular roles and location: intracellular, plasma membrane, receptor

Target: ATP6V1B2
Identifier: P21281
Protein name: V-type proton ATPase subunit B, brain isoform